MNXR185716: reaction in the MetaNetX namespace

Reaction: NADH (MNXM10) + H(+) (MNXM1) + (7aS)-7a-methyl-1,5-dioxo-2,3,5,6,7,7a-hexahydro-1H-indene-carboxyl-CoA (MNXM819092) = (5R,7aS)-5-hydroxy-7a-methyl-1-oxo-2,3,5,6,7,7a-hexahydro-1H-indene-carboxyl-CoA (MNXM819091) + NAD(+) (MNXM8)
Mass and charge balanced.
EC numbers: 1.1.1

The same reaction in each source database:
- MetaCyc RXN-19797: (5R,7aS)-5-hydroxy-7a-methyl-1-oxo-3,5,6,7-tetrahydro-2H-indene-4-carboxyl-CoA + NAD+ => (5R,7aS)-7a-methyl-1,5-dioxo-3,5,6,7-tetrahydro-2H-indene-4-carboxyl-CoA + NADH + H+
- Rhea 66356: (5R,7aS)-5-hydroxy-7a-methyl-1-oxo-2,3,5,6,7,7a-hexahydro-1H-indene-carboxyl-CoA + NAD(+) = (7aS)-7a-methyl-1,5-dioxo-2,3,5,6,7,7a-hexahydro-1H-indene-carboxyl-CoA + NADH + H(+)
- ModelSEED rxn44419: NAD + (5R,7aS)-5-hydroxy-7a-methyl-1-oxo-3,5,6,7-tetrahydro-2H-indene-4-carboxyl-CoA = NADH + H+ + (5R,7aS)-7a-methyl-1,5-dioxo-3,5,6,7-tetrahydro-2H-indene-4-carboxyl-CoA
